# hsa-miR-6791-5p

Organism: Homo sapiens
Source: miRTarBase
Content: experimentally tested microRNA to target interactions; genes are those of the organism named

Weak evidence from HITS-CLIP, PMID 19536157 (16):
ACIN1, ASB7, CLMN, CX3CL1, FEM1A, GPR26, ITPKB, MACROD2, NFAM1, PIGQ, PSME3, PSMF1, RIMKLA, RNPEPL1, STX6, UBXN2A

Weak evidence from HITS-CLIP, PMID 23313552 (5):
- AAR2 (AAR2 splicing factor)
- ATP6AP1 (ATPase H+ transporting accessory protein 1)
- OSMR (oncostatin M receptor)
- TRUB2 (TruB pseudouridine synthase family member 2)
- USP9Y (ubiquitin specific peptidase 9 Y-linked)

Weak evidence from HITS-CLIP, PMID 23824327 (40):
ANKMY1, ARSA, ASB6, BUD23, C14orf180, CELF1, CLCN7, COXFA4P1, DIP2A, EXOC7, FAM177A1, FBLIM1, FPR1, GLP1R, IRAK4, JAK3, KAT6A, LRRC8B, MGST3, MPZ, NFE2L1, NIPA1, PEX26, PKD1, PNPLA3,
POLR3F, PPM1H, RAB11FIP1, RELCH, RRM2, SEPTIN9, SFT2D2, SHB, SLC1A5, TBX2, ZNF101, ZNF207, ZNF284, ZNF347, ZNF445

Weak evidence from HITS-CLIP, PMID 27418678 (2):
- ZC3H12D (zinc finger CCCH-type containing 12D)
- NCDN (neurochondrin)

Weak evidence from HITS-CLIP, PMID 28735896 (1):
FURIN

Weak evidence from PAR-CLIP, PMID 20371350 (12):
CACNA1C CALU FAM3C HES6 IQSEC3 ITGB1 MTMR10 PODXL QSER1 SP1 TLCD2 VAV2

Weak evidence from PAR-CLIP, PMID 21572407 (2):
GABARAPL1, KIF3B

Weak evidence from PAR-CLIP, PMID 22012620 (2):
TNFSF14, RUNX1

Weak evidence from PAR-CLIP, PMID 22100165 (3):
- BEST3 (bestrophin 3)
- FAM168A (family with sequence similarity 168 member A)
- SFRP1 (secreted frizzled related protein 1)

Weak evidence from PAR-CLIP, PMID 22291592 (1):
CHRNB2

Weak evidence from PAR-CLIP, PMID 23446348 (5):
EIF5, PRDX3, XKR7, ZBTB6, ZNF354B

Weak evidence from PAR-CLIP, PMID 23592263 (21):
APPBP2, ATXN7L3, BARHL1, CDCA3, EPS15L1, GMFB, IP6K1, KDM6B, MAT2A, NANOS1, PACS2, PRRT2, PSMD3, RASL10B, THSD4, TNPO2, TNRC18P2, UCK1, UNC13A, VAV3, YAE1

Weak evidence from PAR-CLIP, PMID 24398324 (2):
CASP16P, TMEM94

Weak evidence from PAR-CLIP, PMID 26701625 (8):
S100A16, P4HB, KLHL36, BCL2L1, HRAS, MAZ, SEMA6B, CAPNS1

Weak evidence from PAR-CLIP, PMID 27292025 (7):
LRRC32, ZNF585A, AP5S1, TOR2A, NACC1, REEP4, MCRIP2
